A KEGG ortholog group

Name of this ortholog: protein MAL2
KEGG ortholog K28036
Symbol: MAL2

## Genes in model organisms
  Homo sapiens (human): MAL2
  Mus musculus (house mouse): Mal2
  Rattus norvegicus (rat): Mal2
